chorismate biosynthesis

Organism: Saccharomyces cerevisiae S288C
Source: YeastPathways SGD 22.5

Reaction steps:
1. phosphoenolpyruvate + D-erythrose 4-phosphate + H2O => 3-deoxy-D-arabino-heptulosonate 7-phosphate + phosphate (EC 2.5.1.54; DAHPSYN-RXN)
   enzyme: 3-deoxy-7-phosphoheptulonate synthase, encoded by ARO4 (YBR249C)
   enzyme: 3-deoxy-D-arabine-heptulosonate-7-phosphate synthase, encoded by ARO3 (YDR035W)
2. 3-deoxy-D-arabino-heptulosonate 7-phosphate => phosphate + 3-dehydroquinate (EC 4.2.3.4; 3-DEHYDROQUINATE-SYNTHASE-RXN)
   enzyme: 3-dehydroquinate synthase, encoded by ARO1 (YDR127W); evidence: experimental, PMID 6355828
3. 3-dehydroquinate => H2O + 3-dehydroshikimate (EC 4.2.1.10; 3-DEHYDROQUINATE-DEHYDRATASE-RXN)
   enzyme: 3-dehydroquinate dehydratase, encoded by ARO1 (YDR127W); evidence: experimental, PMID 6355828
4. H+ + 3-dehydroshikimate + NADPH => NADP+ + shikimate (EC 1.1.1.25; SHIKIMATE-5-DEHYDROGENASE-RXN)
   enzyme: shikimate dehydrogenase, encoded by ARO1 (YDR127W); evidence: experimental, PMID 6355828
5. shikimate + ATP => H+ + shikimate 3-phosphate + ADP (EC 2.7.1.71; SHIKIMATE-KINASE-RXN)
   enzyme: shikimate kinase, encoded by ARO1 (YDR127W); evidence: experimental, PMID 6355828
6. shikimate 3-phosphate + phosphoenolpyruvate => 5-enolpyruvoyl-shikimate 3-phosphate + phosphate (EC 2.5.1.19; 2.5.1.19-RXN)
   enzyme: 3-phosphoshikimate 1-carboxyvinyltransferase, encoded by ARO1 (YDR127W); evidence: experimental, PMID 6355828
7. 5-enolpyruvoyl-shikimate 3-phosphate => phosphate + chorismate (EC 4.2.3.5; CHORISMATE-SYNTHASE-RXN)
   enzyme: chorismate synthase, encoded by ARO2 (YGL148W)

Genes (4): ARO4, ARO3, ARO1, ARO2

Identifier: ARO-PWY-1
Synonyms: aromatic amino acid biosynthesis; shikimate pathway
Pathway class: Chorismate Biosynthesis
Part of: superpathway of aromatic amino acid biosynthesis
Linked pathways: D-erythrose 4-phosphate -> glycolysis I (from glucose 6-phosphate) -> gluconeogenesis I; phosphoenolpyruvate -> gluconeogenesis I -> glycolysis I (from glucose 6-phosphate); chorismate -> p-aminobenzoate biosynthesis -> superpathway of tetrahydrofolate biosynthesis and salvage -> tyrosine biosynthesis -> L-tryptophan biosynthesis -> phenylalanine biosynthesis
Evidence: author statement
References: PMID 1943992

Summary:
Chorismate, an intermediate in the synthesis of the aromatic amino acids and the vitamins, p-aminobenzoate and p-hydroxybenzoate, is synthesized by the shikimate pathway. The shikimate pathway has been found to be common to all eukaryotes and prokaryotes studied thus far (as reported in [PMID 1943992]). In Saccharomyces cerevisiae the initial step is catalyzed by two deoxy-D-arabino-heptulosonate-7-phosphate (DAHP) synthase isoenzymes, one of which (ARO3) is feedback inhibited by phenylalanine, and the other (ARO4) by tyrosine [PMID 1943992]. Both DAHP isoenzymes are derepressed by amino acid starvation (general control of amino acid biosynthesis) [PMID 2906401]. The 5 subsequent reactions are catalyzed by the pentafunctional arom enzyme, Aro1p [PMID 1943992, 2825635]. Aro1p is a mosaic of five monofunctional domains, each of which corresponds to one of five separate monofunctional E. coli enzymes [PMID 1943992, 2825635]. The last step of chorismate biosynthesis, before the pathway branches to synthesize different terminal products, is catalyzed by Aro2p [PMID 1943992].
